MNXR200355: reaction in the MetaNetX namespace

Reaction: a misacylated tRNA (MNXM1562992) + H2O (WATER) = an L-alpha-amino acid (MNXM381) + an uncharged tRNA (MNXM7850)
Not balanced or not checked.
EC numbers: 3.1.1

The same reaction in each source database:
- MetaCyc RXN-23884: a misacylated tRNA + H2O => an uncharged tRNA + an L-amino acid + H+
